Pathway figure: Hepatic lipid homeostasis is regulated by LRP6
Paper: Low-Density Lipoprotein Receptor-Related Protein 6 (LRP6) Is a Novel Nutritional Therapeutic Target for Hyperlipidemia, Non-Alcoholic Fatty Liver Disease, and Atherosclerosis. Gwang-woong Go. Nutrients. 2015 Jun;7(6):4453-4464. PMC4488795, F2
Candidate Homo sapiens genes, from OCR of the figure and alias matching: LDLR, LRP6, PCSK9, FAS, ELOVL6, TG
Candidate Mus musculus genes, from OCR of the figure and alias matching: Ldlr, Lrp6, Pcsk9, Fas, Elovl6, Scd1, fc, Tg

Caption: Hepatic lipid homeostasis is regulated by LRP6. Recognition of apolipoprotein by the receptor at neutral pH initiates the internalization of ligands, followed by distribution to endosomes. Released ligand particles travel further to lysosomes, where digestive enzymes degrade the ligands. When LRP6 signaling malfunctions, the IGF1-Sp1-mTOR-SREBP1/2 pathway is stimulated. Activation of SREBP1c (required for de novo lipogenesis and adipogenesis) and SREBP-2 (which activates cholesterol and LDLR biosynthesis) boost adipogenesis and VLDL assembly, resulting in hyperlipidemia and non-alcoholic fatty liver diseases. CE, cholesterol ester; TG, triglyceride; FFA, free fatty acid; ARH, autosomal recessive hypercholesterolemia protein; PCSK9, proprotein convertase subtilisin/kexin type 9; SREBP, sterol regulatory element-binding protein; Fz, frizzled protein. IGF1, insulin-like growth factor 1; Sp1, specificity protein 1; mTOR, mechanistic target of rapamycin; ACC1, acetyl CoA carboxylase; FAS, fatty acid synthase; SCD1, stearoyl CoA desaturase; ELOVL6, elongation of long-chain fatty acids family member 6; ACAT, acetyl-Co A acetyltransferase; MTP, microsomal triglyceride transfer protein.
